Nitrogen metabolism in Frankia casuarinae (strain DSM 45818 / CECT 9043 / HFP020203 / CcI3)

Class: Nitrogen metabolism

Member: Peroxynitrite isomerase, gene Francci3_0452, UniProt Q2JFV4, EC 5.99.-.-
  peroxynitrite => nitrate [RHEA:63116]
  Cofactors: heme b
  Evidence for the pathway: by sequence model
